Organism: Homo sapiens

Ligands in cell-cell communication lists:
CALCA (Calcitonin gene-related peptide 1): listed by ConnectomeDB2025; inferred from the human pair; PMID 22315449

Receptor: CRCP
Protein name: DNA-directed RNA polymerase III subunit RPC9